# Tesamorelin acetate (USAN)
KEGG drug D09015
Also called: Egrifta (TN)

Properties:
  Formula: C221H366N72O67S. (C2H4O2)x
  Type: Peptide
  Sequence: C6H9O-Tyr Ala Asp Ala Ile Phe Thr Asn Ser Tyr Arg Lys Leu Gly Gln Leu Ser Ala Arg Lys Leu Leu Gln Asp Ile Met Ser Arg Gln Gln Gly Glu Ser Asn Gln Glu Arg Gly Ala Arg Ala Arg Leu-NH2

Efficacy:
  Growth hormone releasing hormone receptor agonist

Diseases:
  Lipodystrophy

Targets:
  GHRHR

Pathways of the targets:
  Neuroactive ligand-receptor interaction (hsa04080)
  Growth hormone synthesis, secretion and action (hsa04935)

Networks:
  GHRH-GH-IGF signaling (nt06324)

Classification:
  Anatomical Therapeutic Chemical (ATC) classification > H SYSTEMIC HORMONAL PREPARATIONS, EXCL. SEX HORMONES AND INSULINS > H01 PITUITARY AND HYPOTHALAMIC HORMONES AND ANALOGUES > H01A ANTERIOR PITUITARY LOBE HORMONES AND ANALOGUES > H01AC Somatropin and somatropin agonists > H01AC06 Tesamorelin
  USP drug classification > Hormonal Agents, Stimulant/Replacement/Modifying (Pituitary) > Tesamorelin
  Target-based classification of drugs > G Protein-coupled receptors > Secretin receptor family > Growth hormone-releasing hormone > GHRHR
  New drug approvals in the USA [br08319.html] > New molecular entities and new therapeutic biological products
  New drug approvals in the USA, Europe and Japan [br08328.html] > Approval dates by FDA, EMA and PMDA

Comment:
  growth hormone-releasing hormone (GH-RH) analog
  For reduction of visceral adipose tissue in patients receiving antiretroviral therapy
  ATC code: H01AC06
  Chemical structure group: DG00495
  Product (DG00495): D09015<US>

Cross-references:
  CAS: 901758-09-6
  PubChem: 96025698
